# cis-Muurola-4(14),5-diene
KEGG compound C19754

Properties:
Formula: C15H24
Exact mass: 204.1878
Mol weight: 204.3511

Reactions:
trans,trans-Farnesyl diphosphate <=> cis-Muurola-4(14),5-diene + Diphosphate (R09627, EC 4.2.3.67)

Classification:
Phytochemical compounds > Terpenoids > Sesquiterpenoids (C15) > Cadinanes

Cross-references:
PubChem: 135626221
